C2c-C5a:N2a+*-*+O5a:N1a+R-N1a+R
KEGG reaction class RC01490 (atom-type changes at the reaction centre, the different atoms and the matched atoms)

Substrate-product pairs:
- Amide / Amidine

Reactions:
- Amidine + H2O <=> Amide + Ammonia (R06138)
